Network: Cobalamin (Vitamin B12) absorption
KEGG network element N01806, Homo sapiens
Type: Reference

Definition:
R-Cbl -- CBLIF -- CUBAM -> (R-Cbl+CBLIF)+CUBAM -> R-Cbl(endosome)+CBLIF

Steps:
Step 1: R-Cbl (Cyanocobalamin, Methylcobalamin, Cobamide coenzyme, Hydroxocobalamin) binds CBLIF.
Step 2: CBLIF binds CUBAM (CUBN+AMN).
Step 3: CUBAM leads to (R-Cbl+CBLIF)+CUBAM ((Cyanocobalamin, Methylcobalamin, Cobamide coenzyme, Hydroxocobalamin+CBLIF)+(CUBN+AMN)).
Step 4: (R-Cbl+CBLIF)+CUBAM leads to R-Cbl(endosome)+CBLIF ((Cyanocobalamin, Methylcobalamin, Cobamide coenzyme, Hydroxocobalamin)+CBLIF).

Metabolites:
  Cyanocobalamin (C02823)
  Methylcobalamin (C06453)
  Cobamide coenzyme (C00194)
  Hydroxocobalamin (C08230)

Genes:
  CBLIF; cobalamin binding intrinsic factor (GeneID 2694)
  CUBN; cubilin (GeneID 8029)
  AMN; amnion associated transmembrane protein (GeneID 81693)

Network maps:
  Cobalamin transport and metabolism (nt06538)

Pathways:
  Vitamin digestion and absorption (hsa04977)

References:
  Green R. Ins and outs of cellular cobalamin transport. Blood 115:1476-7 (2010) doi:10.1182/blood-2009-12-254037
  He Q et al. Amnionless function is required for cubilin brush-border expression and intrinsic factor-cobalamin (vitamin B12) absorption in vivo. Blood 106:1447-53 (2005) doi:10.1182/blood-2005-03-1197
  Kosa M et al. Vitamin B12 (Cobalamin): Its Fate from Ingestion to Metabolism with Particular Emphasis on Diagnostic Approaches of Acquired Neonatal/Infantile Deficiency  Detected by Newborn Screening. Metabolites 12:metabo12111104 (2022) doi:10.3390/metabo12111104
  Kozyraki R et al. Cubilin, the intrinsic factor-vitamin B12 receptor. Vitam Horm 119:65-119 (2022) doi:10.1016/bs.vh.2022.01.005
